MNXR203108: chalcone isomerase

Reaction: a (E)-2'-hydroxy-chalcone (MNXM1561386) = a flavanone (MNXM729999)
Mass and charge balanced.
Compounds:
- a (E)-2'-hydroxy-chalcone (MNXM1561386; chebi:231427), C15H2O2*10, charge 0, SMILES [*]C1=C([*])C([*])=C(/C=C(\[*])C(=O)C2=C(O)C([*])=C([*])C([*])=C2[*])C([*])=C1[*]
- a flavanone (MNXM729999; chebi:28863), C15H2O2*10, charge 0, SMILES [*]C1=C([*])C([*])=C(C2OC3=C(C(=O)C2[*])C([*])=C([*])C([*])=C3[*])C([*])=C1[*]
EC numbers: 5.5.1.6 (chalcone isomerase)

The same reaction in each source database:
- Rhea 80007: a (E)-2'-hydroxy-chalcone = a flavanone
